sanguinarine
Rattus norvegicus, Comparative Toxicogenomics Database, MeSH C005705

Sanguinarine results in decreased expression of protein:
- Bcl2, Nqo1 (PMID 24300172)
- CYP1D1 (PMID 19788401)

Sanguinarine results in decreased activity of protein:
- Cryz, Cyp2b1, Por (PMID 19788401)

Sanguinarine results in increased expression of mRNA:
- Bax, Cyp1a1 (PMID 24300172)

Sanguinarine results in increased expression of protein:
- Bax, Cyp1a1 (PMID 24300172)

Sanguinarine results in decreased expression of mRNA:
- Bcl2, Nqo1 (PMID 24300172)

Interactions in context:
- NQO1 protein inhibits the reaction [sanguinarine results in increased expression of BAX mRNA] (PMID 24300172)
- NQO1 protein inhibits the reaction [sanguinarine results in increased expression of BAX protein] (PMID 24300172)
- NQO1 protein inhibits the reaction [sanguinarine results in decreased expression of BCL2 mRNA] (PMID 24300172)
- NQO1 protein inhibits the reaction [sanguinarine results in decreased expression of BCL2 protein] (PMID 24300172)
- sanguinarine inhibits the reaction [Methylcholanthrene results in increased activity of CRYZ protein] (PMID 19788401)
- sanguinarine inhibits the reaction [Methylcholanthrene results in increased expression of and results in increased activity of CYP1A1 protein] (PMID 19788401)
- sanguinarine results in decreased expression of and results in decreased activity of CYP1A1 protein (PMID 19788401)
- sanguinarine inhibits the reaction [Methylcholanthrene results in increased expression of and results in increased activity of CYP1A2 protein] (PMID 19788401)
- sanguinarine results in decreased expression of and results in decreased activity of CYP1A2 protein (PMID 19788401)
- sanguinarine results in decreased expression of and results in decreased activity of CYP2E1 protein (PMID 19788401)
- sanguinarine results in decreased expression of and results in decreased activity of CYP3A23-3A1 protein (PMID 19788401)
- NQO1 protein results in increased reduction of sanguinarine (PMID 24300172)
- sanguinarine inhibits the reaction [Phenobarbital results in increased activity of POR protein] (PMID 19788401)
- sanguinarine promotes the reaction [Methylcholanthrene results in decreased activity of POR protein] (PMID 19788401)

Effects on cell and tissue processes:
- sanguinarine results in increased apoptotic DNA fragmentation, in Liver, Cell Line (PMID 24300172)
- CYP1A1 protein promotes the reaction [sanguinarine results in increased apoptotic process], in Liver, Cell Line (PMID 24300172)
- NQO1 protein inhibits the reaction [sanguinarine results in increased apoptotic process], in Liver, Cell Line (PMID 24300172)
- sanguinarine results in increased apoptotic process, in Liver, Cell Line (PMID 24300172)
- CYP1A1 protein promotes the reaction [sanguinarine results in decreased cell population proliferation], in Liver, Cell Line (PMID 24300172)
- NQO1 protein inhibits the reaction [sanguinarine results in decreased cell population proliferation], in Liver, Cell Line (PMID 24300172)
- sanguinarine results in decreased cell population proliferation, in Liver, Cell Line (PMID 24300172)
- sanguinarine inhibits the reaction [Dexamethasone results in increased glutathione transferase activity], in Microsomes, Liver (PMID 19788401)
- sanguinarine inhibits the reaction [Methylcholanthrene results in increased glutathione transferase activity], in Microsomes, Liver (PMID 19788401)
- sanguinarine inhibits the reaction [Phenobarbital results in increased glutathione transferase activity], in Microsomes, Liver (PMID 19788401)
- sanguinarine promotes the reaction [Ethanol results in decreased glutathione transferase activity], in Microsomes, Liver (PMID 19788401)
- sanguinarine results in decreased glutathione transferase activity, in Microsomes, Liver (PMID 19788401)
